Pathway figure: Summary of various proteins involved in yellow foliar phenotypes in plants showing their metabolic functions
Paper: Genetics and Physiology of the Nuclearly Inherited Yellow Foliar Mutants in Soybean. Devinder Sandhu, et al. Front Plant Sci. 2018;9:471. PMC5904354, F2
Automatic matches of the figure's words to Homo sapiens gene names (unchecked): PGP, PSD4, RHBDF2, GCGR

Caption: Summary of various proteins involved in yellow foliar phenotypes in plants showing their metabolic functions. The characterized proteins that have been functionally linked with the yellow phenotype are highlighted in red. Numbers 1 through 21 represent names of the mutants identified for the proteins represented in the pathway. (1) cde1 (Os); (2) chl9 (Os), y11 (Gm), and cd5 (Gm); (3) ygl7 (Os), ygl7 (Os), chl1 (Os), and ygl98 (Os); (4) fgl (Os); (5) cao1 (Os); (6) ygl1 (Os); (7) 505ys (Os); (8) lyl1-1 (Os); (9) psbP (Gm); (10) tab2 (Gm); (11) 501ys (Os); (12) yl1 (Os) and ys83 (Os); (13) mgd1 (At); (14) nadk2 (At); (15) hsp93 (At); (16) hsp90c (At); (17) tic110 (Gm); (18) tic20 (At); (19) tic40 (At); (20) toc159 (At); (21) pgp1 (At). Abbreviations in the parenthesis after the mutant name represent the species in which the mutant was identified (At, Arabidopsis thaliana; Os, Oryza sativa; Gm, Glycine max). GluRS, glutamyl-tRNA synthase; GUN4, genomes uncoupled 4; CHLD, CHLH, CHLI are subunits of the Mg-chelatase enzyme; CRD1, copper response defect 1; POR, protochlorophyllide oxidoreductase; DVR, divinyl reductase; CAO, chlorophyll a oxygenase; CHLS, chlorophyll synthase; TICs, translocon at the inner envelope membrane of chloroplast; TOCs, translocon at the outer envelope membrane of chloroplast; PSI, photosystem I; PSII, photosystem II; PQ, plastoquinone; PC, plastocyanin; Cyt b6F, cytochrome b6f; PsbP, component protein of PSII; DAG, diacylglycerol; CDP-DAG, cytidine diphosphate diacylglycerol; PGP, phosphatidyl glycerol phosphate; MGD, monogalactosyl diacylglycerol; TAB2, translation of PsaB 2; PsaB, component protein of PSI; Hsp, heat shock protein; NAD, nicotinamide adenine dinucleotide; FNR, ferredoxin NADP+ reductase; G3P, glycerlaldehyde 3-phosphate; GGPP, geranylgeranyl pyrophosphate; OM, outer membrane; IM, inner membrane.
